EC 4.2.1.2: fumarate hydratase (BRENDA) (part 1 of 5)
Reaction: (S)-malate = fumarate + H2O
Class: Lyases > Carbon-oxygen lyases > Hydro-lyases
Synonyms: fumarase, hydratase, fumarate, L-malate hydro-lyase, FumC, Fum, FumA, FumB, fumarase C, class II fumarase, stFUMC, scFUMC, MmcBC, FUM C, fumarate hydratase, FUM1, FUM2, FumD, FUMR, FumF, Tneu_1334, Tneu_1335, rv1098c, LmFH-1, LmjF24.0320, LmFH-2, LmjF29.1960, slFumC, PF1755, PF1754, Bxe_A3136, fumarase/mesaconase, Bxe_A1038, mesaconase/fumarase, fumarase A, At5g50950, At2g47510
BRENDA pathways: citric acid cycle; glutamate and glutamine metabolism; methylaspartate cycle
KEGG pathways: Biosynthesis of secondary metabolites; C5-Branched dibasic acid metabolism; Glyoxylate and dicarboxylate metabolism; Microbial metabolism in diverse environments; Pyruvate metabolism
MetaCyc pathways: (S)-lactate fermentation to propanoate, acetate and hydrogen; L-glutamate degradation VI (to pyruvate); TCA cycle I (prokaryotic); TCA cycle II (plants and fungi); TCA cycle III (animals); TCA cycle IV (2-oxoglutarate decarboxylase); TCA cycle V (2-oxoglutarate synthase); TCA cycle VI (Helicobacter); TCA cycle VII (acetate-producers); TCA cycle VIII (Chlamydia); anaerobic energy metabolism (invertebrates, mitochondrial); incomplete reductive TCA cycle; methylaspartate cycle; mixed acid fermentation; partial TCA cycle (obligate autotrophs); pyruvate fermentation to propanoate I; reductive TCA cycle I; reductive TCA cycle II; superpathway of glyoxylate cycle and fatty acid degradation

Protein in Escherichia coli: one Fe-S-dependent enzyme form and one Fe-S-independent enzyme form [Yumoto 1988]; 3 fumarases FUMA, FUMB, and FUMC [Woods 1988]; fumarase C [Weaver 1993]; 2 types of enzyme: Fe-independent FUMC and Fe-dependent FUMA; W [Ueda 1991]; fumarase A [Flint 1992]; studied in [Flint 1994, Hong 2004, van Vugt-Lussenburg 2013]; contains three biochemically distinct fumarases: FumA, FumB and FumC [Tseng 2001]; FumC [Rose 2004]; fumC (P05042) [Estevez 2002, Weaver 2005]; fumC (P05042), fumA (P0AC33), fumB (P14407), fumA (Q8X999) [Kronen 2015b]
Natural substrates and products in Escherichia coli: fumarate + H2O -> L-malate (Fum A and FumC activities are induced 4fold to 5fold when the cell growth rate is lowered from 1.2/h to 0.24/h at 1% and 21% O2. Twofold induction of FumA and FumC activities when acetate is utilized instead of glucose as the sole carbon source. Growth rate control of FumA and FumC activities is cAMP dependent. While FumB activity is maximal during anaerobic groth, FumA is the major enzyme under anaerobic cell growth, and the maximal activity is achieved when oxygen is elevated to 1-2%. Further increrase in oxygen level causes inactivation of FumA and FumB activities) [Tseng 2001]; fumarate + H2O <=> L-malate (enzyme of Krebs cycle) [Estevez 2002]
Substrates and products in Escherichia coli: (S)-malate -> fumarate + H2O [Yumoto 1988, Ueda 1991]; (S)-malate <=> fumarate + H2O [Woods 1988, Flint 1992, Flint 1994, Kronen 2015b]; fumarate + H2O <=> L-malate [Woods 1988, Flint 1994, Estevez 2002, Kronen 2015b]; 2(S)-3(S)-tartrate -> oxaloacetate [Flint 1994]; acetylene dicarboxylate + H2O -> oxaloacetate [Flint 1994]; alpha-fluorofumarate + H2O -> oxaloacetate + ? [Flint 1994]; fluorofumarate + H2O -> ? [Flint 1994]; fumarate + H2O -> L-malate [Tseng 2001]; (S)-malate -> fumarate + H2O (product: wild-type enzyme is rate-limited in the recycling of free enzyme isoforms that follows product release) [Rose 2004]; D-tartrate -> ? [van Vugt-Lussenburg 2013]; L-malate <=> fumarate + H2O [van Vugt-Lussenburg 2013, Kronen 2015b]; (2S,3S)-tartrate -> oxaloacetate + H2O [Kronen 2015b]; (S)-citramalate <=> mesaconate + H2O [Kronen 2015b]; (S)-citramalate <=> mesaconate + H2O (the catalytic efficiency of FumA with (S)-citramalate/mesaconate is about 4% of that with fumarate or (S)-malate) [Kronen 2015b]; (S)-malate <=> fumarate + H2O (the catalytic efficiency of FumA with (S)-citramalate/mesaconate is about 4% of that with fumarate or (S)-malate) [Kronen 2015b]; (S,S)-tartrate -> oxaloacetate + H2O [Kronen 2015b]; fumarate + H2O <=> (S)-malate [Kronen 2015b]; fumarate + H2O <=> (S)-malate (the catalytic efficiency of FumA with (S)-citramalate/mesaconate is about 4% of that with fumarate or (S)-malate) [Kronen 2015b]; mesaconate + H2O <=> (S)-citramalate [Kronen 2015b]; mesaconate + H2O <=> (S)-citramalate (the catalytic efficiency of FumA with (S)-citramalate/mesaconate is about 4% of that with fumarate or (S)-malate) [Kronen 2015b]; almost no activity with mesaconate [Kronen 2015b]; enzyme is a promiscuous mesaconase/fumarase with a 2- to 3fold preference for mesaconate over fumarate [Kronen 2015b]
Metals and ions in Escherichia coli: Iron (one Fe-S-dependent enzyme form and one Fe-S-independent enzyme form) [Yumoto 1988, Ueda 1991]; Iron (in cells grown without aeration the Fe-S-independent enzyme form occupies over 80% of the overall fumarase. In aerobically grown cells the Fe-S-dependent fumarase occupies 80% of the overall activity) [Yumoto 1988]; Iron (fumarase A contains a catalytically active [4Fe-4S]cluster) [Flint 1992]; [3Fe-4S] center (10-25% of purified protein contains [3Fe-4S] cluster) [van Vugt-Lussenburg 2013]; activity does not increase upon incubation with Fe2+ [Kronen 2015b]
Inhibitors (-) in Escherichia coli: ammonium persulfate [Ueda 1991]; pyromellilate [Ueda 1991]; S-2,3-dicarboxyaziridine (enzyme form FUMC is inhibited, enzyme form FUMA is not inhibited) [Ueda 1991]; (-)-citramalate (no inhibition by (+)-citramalate) [Flint 1994]; (2R,3R)-Tartrate [Flint 1994]; 2-hydroxy-3-nitropropionate (nitronate form) [Flint 1994]; chlorofumarate [Flint 1994]; cis-aconitate [Flint 1994]; citraconate [Flint 1994]; citrate [Flint 1994]; DL-3-phenyllactate [Flint 1994]; meso-tartrate [Flint 1994, Rose 2004]; trans-aconitate [Flint 1994]; trans-glutaconate [Flint 1994]; glycerol (wild-type enzyme is inhibited due to a viscogenic effect on the recycling rate) [Rose 2004]; inhibition by D2O arises in the recycling phase [Rose 2004]
KM in Escherichia coli: 0.15 mM for fumarate (enzyme form FUMA) [Woods 1988]; 0.39 mM for fumarate (enzyme form FUMC) [Woods 1988]; 0.63 mM for (S)-malate (enzyme form FUMB) [Woods 1988]; 1.1 mM for (S)-malate (enzyme form FUMA) [Woods 1988]; 1.7 mM for fumarate (enzyme form FUMB) [Woods 1988]; 2.94 mM for L-malate (enzyme form FUMC) [Woods 1988]; 0.049 mM for L-malate (enzyme form FUMA) [Ueda 1991]; 0.05 mM for L-malate (enzyme form FUMC) [Ueda 1991]; 0.7 mM for (S)-malate [Flint 1992]; 0.6 mM for fumarate (fumarase A) [Flint 1994]; 0.7 mM for (S)-malate (fumarase A) [Flint 1994]; 0.9 mM for acetylene dicarboxylate [Flint 1994]; 1.7 mM for fluorofumarate [Flint 1994]; 0.3 mM for L-malate (pH 8, 37°C, Vmax: 490 micromol/minute/mg/) [van Vugt-Lussenburg 2013]; 0.32 mM for fumarate (pH 8, 37°C, Vmax: 1430 micromol/minute/mg/) [van Vugt-Lussenburg 2013]; 0.46 mM for fumarate (pH 8, 37°C, Vmax: 1900 micromol/minute/mg/) [van Vugt-Lussenburg 2013]; 0.7 mM for D-Tartrate (pH 8, 37°C, Vmax: 2.3 micromol/minute/mg/) [van Vugt-Lussenburg 2013]; 0.7 mM for L-malate (pH 8, 37°C, Vmax: 720 micromol/minute/mg/) [van Vugt-Lussenburg 2013]; 0.8 mM for D-Tartrate (pH 8, 37°C, Vmax: 9.2 micromol/minute/mg/) [van Vugt-Lussenburg 2013]; 0.094 mM for fumarate (pH 6.9, 37°C) [Kronen 2015b]; 0.094 mM for fumarate (37°C, pH 6.9) [Kronen 2015b]; 0.1 mM for mesaconate (37°C, pH 6.9) [Kronen 2015b]; 0.15 mM for mesaconate (37°C, pH 6.9) [Kronen 2015b]; 0.2 mM for L-malate (37°C, pH 6.9) [Kronen 2015b]; 0.21 mM for fumarate (37°C, pH 6.9) [Kronen 2015b]; 0.22 mM for mesaconate (pH 6.9, 37°C) [Kronen 2015b]; 0.22 mM for mesaconate (37°C, pH 6.9) [Kronen 2015b]; 0.28 mM for fumarate (pH 6.9, 37°C) [Kronen 2015b]; 0.28 mM for fumarate (37°C, pH 6.9) [Kronen 2015b]; 0.4 mM for (S)-malate (pH 6.9, 37°C) [Kronen 2015b]; 0.4 mM for L-malate (37°C, pH 6.9) [Kronen 2015b]; 0.78 mM for L-malate (37°C, pH 6.9) [Kronen 2015b]; 0.8 mM for (S,S)-Tartrate (37°C, pH 6.9) [Kronen 2015b]; 0.9 mM for fumarate (37°C, pH 6.9) [Kronen 2015b]; 0.92 mM for (S)-citramalate (37°C, pH 6.9) [Kronen 2015b]; 0.93 mM for (S)-malate (pH 6.9, 37°C) [Kronen 2015b]; 0.93 mM for L-malate (37°C, pH 6.9) [Kronen 2015b]; 1.04 mM for (S)-citramalate (37°C, pH 6.9) [Kronen 2015b]; 1.08 mM for (S)-citramalate (pH 6.9, 37°C) [Kronen 2015b]; 1.08 mM for (S)-citramalate (37°C, pH 6.9) [Kronen 2015b]; 2 mM for (2S,3S)-tartrate (pH 6.9, 37°C) [Kronen 2015b]; 2 mM for (S,S)-Tartrate (37°C, pH 6.9) [Kronen 2015b]; 2.6 mM for (S,S)-Tartrate (37°C, pH 6.9) [Kronen 2015b]
KM in Escherichia coli: 6.2 mM for (2S,3S)-tartrate (pH 6.9, 37°C) [Kronen 2015b]; 6.2 mM for (S,S)-Tartrate (37°C, pH 6.9) [Kronen 2015b]
kcat in Escherichia coli: 11.2 s-1 for (S)-malate (fumarase A) [Flint 1994]; 51.7 s-1 for fumarate (fumarase A) [Flint 1994]; 1 s-1 for L-malate (pH 7.9, mutant enzyme E315Q) [Estevez 2002]; 1149 s-1 for fumarate (pH 7.9, native enzyme) [Estevez 2002]; 1150 s-1 for fumarate (pH 7.9, native enzyme) [Estevez 2002]
kcat/KM in Escherichia coli: 3 mM-1 s-1 for D-Tartrate (pH 8, 37°C) [van Vugt-Lussenburg 2013]; 12 mM-1 s-1 for D-Tartrate (pH 8, 37°C) [van Vugt-Lussenburg 2013]; 1000 mM-1 s-1 for L-malate (pH 8, 37°C/) [van Vugt-Lussenburg 2013]; 1600 mM-1 s-1 for L-malate (pH 8, 37°C) [van Vugt-Lussenburg 2013]; 4200 mM-1 s-1 for fumarate (pH 8, 37°C) [van Vugt-Lussenburg 2013]; 4500 mM-1 s-1 for fumarate (pH 8, 37°C) [van Vugt-Lussenburg 2013]; 0.05 mM-1 s-1 for (S,S)-Tartrate (37°C, pH 6.9) [Kronen 2015b]; 0.065 mM-1 s-1 for (S,S)-Tartrate (37°C, pH 6.9) [Kronen 2015b]; 0.065 mM-1 s-1 for (2S,3S)-tartrate (pH 6.9, 37°C) [Kronen 2015b]; 0.635 mM-1 s-1 for (S,S)-Tartrate (37°C, pH 6.9) [Kronen 2015b]; 0.635 mM-1 s-1 for (2S,3S)-tartrate (pH 6.9, 37°C) [Kronen 2015b]; 2.13 mM-1 s-1 for (S,S)-Tartrate (37°C, pH 6.9) [Kronen 2015b]; 35 mM-1 s-1 for (S)-citramalate (37°C, pH 6.9) [Kronen 2015b]; 35 mM-1 s-1 for (S)-citramalate (pH 6.9, 37°C) [Kronen 2015b]; 38 mM-1 s-1 for (S)-citramalate (37°C, pH 6.9) [Kronen 2015b]; 110 mM-1 s-1 for (S)-citramalate (37°C, pH 6.9) [Kronen 2015b]; 250 mM-1 s-1 for mesaconate (37°C, pH 6.9) [Kronen 2015b]; 250 mM-1 s-1 for mesaconate (pH 6.9, 37°C) [Kronen 2015b]; 260 mM-1 s-1 for L-malate (37°C, pH 6.9) [Kronen 2015b]; 370 mM-1 s-1 for L-malate (37°C, pH 6.9) [Kronen 2015b]; 390 mM-1 s-1 for L-malate (37°C, pH 6.9) [Kronen 2015b]; 390 mM-1 s-1 for (S)-malate (pH 6.9, 37°C) [Kronen 2015b]; 580 mM-1 s-1 for mesaconate (37°C, pH 6.9) [Kronen 2015b]; 750 mM-1 s-1 for fumarate (37°C, pH 6.9) [Kronen 2015b]; 870 mM-1 s-1 for L-malate (37°C, pH 6.9) [Kronen 2015b]; 870 mM-1 s-1 for (S)-malate (pH 6.9, 37°C) [Kronen 2015b]; 2000 mM-1 s-1 for mesaconate (37°C, pH 6.9) [Kronen 2015b]; 3120 mM-1 s-1 for fumarate (37°C, pH 6.9) [Kronen 2015b]; 3500 mM-1 s-1 for fumarate (37°C, pH 6.9) [Kronen 2015b]; 3500 mM-1 s-1 for fumarate (pH 6.9, 37°C) [Kronen 2015b]; 6600 mM-1 s-1 for fumarate (37°C, pH 6.9) [Kronen 2015b]; 6600 mM-1 s-1 for fumarate (pH 6.9, 37°C) [Kronen 2015b]
Specific activity in Escherichia coli: 340 µmol/min/mg (FUMA) [Ueda 1991]; 730 µmol/min/mg (FUMC) [Ueda 1991]; 2800 µmol/min/mg [Flint 1992]
Variants in Escherichia coli: H129N (loss of D2O inhibitory effect, product release step is accelerated by glycerol compared to inhibition of wild-type enzyme. 3.1fold reduced maximal velococity in reaction with malate, 1.13fold reduced maximal velocity in reaction with fumarate compared to wild-type enzyme) [Rose 2004]; K127D (mutant enzyme behaves like wild-type enzyme) [Rose 2004]; R126A (loss of D2O inhibitory effect, product release step is accelerated by glycerol compared to inhibition of wild-type enzyme. 4.3fold reduced maximal velococity in reaction with malate, 2.7fold reduced maximal velocity in reaction with fumarate compared to wild-type enzyme) [Rose 2004]; R126A/H129N (great loss of D2O inhibitory effect, product release step is accelerated by glycerol compared to inhibition of wild-type enzyme. 8.6fold reduced maximal velococity in reaction with malate, 7.1fold reduced maximal velocity in reaction with fumarate compared to wild-type enzyme) [Rose 2004]; E315Q (mutation causes about 3% increase in Km-value for S-malate, about 20% increase in Km-value for fumarate. 10fold decrease in turnover number for S-malate, about 11fold decrease in turnover number for fumarate) [Estevez 2002]
Subunits in Escherichia coli: tetramer (4 * 48000, Fe-S-independent enzyme form, SDS-PAGE) [Yumoto 1988]; dimer (2 * 61000, enzyme form FUMA, SDS-PAGE) [Woods 1988]; tetramer (4 * 50000, enzyme form FUMC, SDS-PAGE) [Woods 1988]; dimer (2 * 60000, enzyme form FUMA, SDS-PAGE) [Ueda 1991]; homodimer [van Vugt-Lussenburg 2013]; x * 60000, SDS-PAGE [Kronen 2015b]; x * 50000, SDS-PAGE [Kronen 2015b]
Molecular weight in Escherichia coli: 48000 Da (4 * 48000, Fe-S-independent enzyme form, SDS-PAGE) [Yumoto 1988]; 200000 Da (Fe-S-independent enzyme form, gel filtration) [Yumoto 1988]; 50000 Da (4 * 50000, enzyme form FUMC, SDS-PAGE) [Woods 1988]; 61000 Da (2 * 61000, enzyme form FUMA, SDS-PAGE) [Woods 1988]; 120000 Da (enzyme form FUMA, gel filtration) [Woods 1988, Ueda 1991]; 200000 Da (enzyme form FUMC, gel filtration) [Woods 1988]; 60000 Da (2 * 60000, enzyme form FUMA, SDS-PAGE) [Ueda 1991]; 120000 Da (gel filtration) [van Vugt-Lussenburg 2013]; 50000 Da (SDS-PAGE) [Kronen 2015b]; 60000 Da (SDS-PAGE) [Kronen 2015b]
pH optimum in Escherichia coli: 8 (enzyme form FUMC) [Ueda 1991]; 8.5 (enzyme form FUMA) [Ueda 1991]; 8 (assay at) [van Vugt-Lussenburg 2013]; 6.9 (assay at) [Kronen 2015b]
Temperature optimum in Escherichia coli: 37 °C (assay at) [van Vugt-Lussenburg 2013, Kronen 2015b]
Thermal stability in Escherichia coli: 50 °C (80 min, 30% loss of activity of the enzyme form FUMC. Rapid inactivation of enzyme form FUMA and FUMB) [Woods 1988]; 49 °C (5 min, 50% inhibition, enzyme form FUMA) [Ueda 1991]; 51 °C (5 min, 50% inhibition, enzyme form FUMA) [Ueda 1991]
Stability in Escherichia coli: enzyme form FUMB is extremely unstable [Woods 1988]; (NH4)2SO4, protects enzyme form FUMA from inactivation at 4°C [Ueda 1991]; 10% glycerol, 0.1 M KCl, 5 mM L-malate or 30% ethyleneglycol, partially protects enzyme form FUMA from inactivation at 4°C [Ueda 1991]; enzyme form FUMA, oxidation and the concomitant release of iron inactivates the enzyme in a reversible manner [Ueda 1991]; exposure to air results in 30% decreased activity [van Vugt-Lussenburg 2013]
Storage in Escherichia coli: 4°C, activity readily decreases to less than 20% [Yumoto 1988]
Oxidation stability in Escherichia coli: the enzyme remains stable under oxic conditions [Kronen 2015b]
Crystal structure in Escherichia coli: fumarase C [Weaver 1993]; mutant enzyme E315Q [Estevez 2002]; free enzyme in which both sites are unoccupied by bound ligand, crystallized from a solution of 50 mM MOPS, pH 7.5, 100 mM LiSO4 and 12% PEG 4000, space group I222, X-ray data are collected between 8 and 2.19 A, unit cell parameters: a = 121.6 A, b = 128 A, c = 62.1 A [Weaver 2005]
Cloning in Escherichia coli: a pfl ldhA double mutant Escherichia coli strain NZN11 is used to produce succinic acid by overexpressing the Escherichia coli malic enzyme gene sfcA. This strain, however, produces a large amount of malic acid as well as succinic acid. The fumB gene encoding the anaerobic fumarase of Escherichia coli is co-amplified to solve the problem of malic acid accumulation, and subsequently improve the succinic acid production [Hong 2004]; expressed in Escherichia coli [van Vugt-Lussenburg 2013]; expression in Escherichia coli [Kronen 2015b]; expression in Escherichia coli lysY [Kronen 2015b]
Purification in Escherichia coli: fumarase C [Weaver 1993]; FUMA and FUMC [Ueda 1991]; fumarase A [Flint 1992]
Application in Escherichia coli: synthesis (a pfl ldhA double mutant Escherichia coli strain NZN11 is used to produce succinic acid by overexpressing the Escherichia coli malic enzyme gene sfcA. This strain, however, produces a large amount of malic acid as well as succinic acid. The fumB gene encoding the anaerobic fumarase of Escherichia coli is co-amplified to solve the problem of malic acid accumulation, and subsequently improve the succinic acid production) [Hong 2004]
Names used in Escherichia coli: FumA [Tseng 2001, van Vugt-Lussenburg 2013, Kronen 2015b]; FumB [Tseng 2001, van Vugt-Lussenburg 2013, Kronen 2015b]; FumC [Tseng 2001, Rose 2004, Kronen 2015b]; fumarase C [Weaver 2005, Kronen 2015b]; fumarase A [Kronen 2015b]

Protein in Homo sapiens: studied in [Estevez 2002, Lehtonen 2004, Gross 2004, Alam 2005, Remes 2004, Lehtonen 2007, Ylisaukko-oja 2006, Carvajal-Carmona 2006, Pithukpakorn 2006, King 2006, Raimundo 2008, Bayley 2008, Ahvenainen 2008, Lorenzato 2008, Badeloe 2008, Yogev 2010, Adam 2013]; FH (P07954) [Singh 2006, Pereira De Padua 2014, Bulku 2018]
Natural substrates and products in Homo sapiens: fumarate + H2O <=> L-malate (enzyme of Krebs cycle) [Estevez 2002]; all missense mutations of fumarate hydratase associating with MCUL/hereditary leiomyomatosis and renal cell cancer show diminished fumarate hydratase enzymatic. It is suggested that the tumor suppressor role of fumarate hydratase may relate to its enzymatic function [Alam 2005]; hereditary leiomyomatosis and renal cell cancer is a hereditary cancer syndrome predisposing individuals to the development of aggressive kidney cancer. These individuals harbour a germline mutation of fumarate hydratase [Lehtonen 2007]; germline mutations in fumarate hydratase gene at 1q43 predispose to hereditary leiomyomatosis and renal cell cancer (HLRCC) syndrome. In HLRCC, the most common clinical features are leiomyomas of the skin and uterus, and in a subset of the families, renal cell cancer (RCC) and uterine leiomyosarcoma (ULMS) occur frequently at young age. On the population level hereditary FH defects do play a role in pathogenesis of sporadic early onset ULMSs, albeit rarely [Ylisaukko-oja 2006]; Leydig cell tumors are caused by fumarate hydratase mutations [Carvajal-Carmona 2006]; tumorigenic effect of fumarate hydratase mutations involve more than one mechanism [King 2006]; fumarate hydratase is a key enzyme of the tricarboxylic cycle [Raimundo 2008]; hypoxia activation due to fumarate accumulation may be a tissue-specific response [Raimundo 2008]
Substrates and products in Homo sapiens: fumarate + H2O <=> L-malate [Estevez 2002]; fumarate + H2O -> L-malate [Ahvenainen 2008, Lorenzato 2008]; L-malate -> fumarate + H2O [Bulku 2018]
KM in Homo sapiens: 1.1 mM for L-malate (mutant A308T, pH 7.4, 23°C) [Bulku 2018]; 1.9 mM for L-malate (wild-type, pH 7.4, 23°C) [Bulku 2018]; 2 mM for L-malate (mutant H318Y, pH 7.4, 23°C) [Bulku 2018]
kcat in Homo sapiens: 0.041 s-1 for L-malate (mutant H318Y, pH 7.4, 23°C) [Bulku 2018]; 0.16 s-1 for L-malate (mutant A308T, pH 7.4, 23°C) [Bulku 2018]; 150 s-1 for L-malate (wild-type, pH 7.4, 23°C) [Bulku 2018]
kcat/KM in Homo sapiens: 0.021 mM-1 s-1 for L-malate (mutant H318Y, pH 7.4, 23°C) [Bulku 2018]; 0.15 mM-1 s-1 for L-malate (mutant A308T, pH 7.4, 23°C) [Bulku 2018]; 80 mM-1 s-1 for L-malate (wild-type, pH 7.4, 23°C) [Bulku 2018]
Function in Homo sapiens: malfunction (in the absence of cytosolic fumarate hydratase, the cellular response to DNA damage is impaired) [Yogev 2010]; physiological function (fumarate hydratase and fumaric acid are critical elements of the DNA damage response, which underlies the tumor suppressor role of fumarate hydratase and which is most probably independent of hypoxia-inducible factor. Cytoplasmic version of fumarate hydratase has a role in repairing DNA double-strand breaks in the nucleus. This role involves the movement of fumarate hydratase from the cytoplasm into the nucleus and depends on its enzymatic activity. When fumarate hydratase is absent from cells, its function in DNA repair can be substituted by high concentrations of one of the enzyme's products, fumaric acid. Fumarate hydratase deficiency leads to cancer because there is not enough fumaric acid in the nucleus to stimulate repair of DNA double-strand breaks. Can complement the cytosolic absence of fumarase in yeast with a DELTAfum1 chromosomal deletion) [Yogev 2010]; malfunction (re-expression of cytosolic fumarate hydratase in FH1-deficient mice is critical for the suppression of renal cyst development and restoration of defects in the arginine biosynthesis pathway. fumarate hydratase-deficient cells exhibit a greater dependence on exogenous arginine than wild-type counterparts) [Adam 2013]
Expression in Homo sapiens: down-regulated (knock down of total cellular fumarate hydratase expression using specific shRNA) [Yogev 2010]; up-regulated (fumarate hydratase levels increase 2fold after 24 h of treatment with double-strand breaks. Is overexpressed in response to DNA damage) [Yogev 2010]
Localisation in Homo sapiens: mitochondrion (Cos-1 cells transfected with fumarase constructs, human fumarase with either the native or cytochrome c oxidase subunit VIII mitochondrial targeting sequence is detected exclusively in mitochondria in more than 98% of the cells, while the remainder 1-2% of the cells shows varying amounts of nuclear labeling. When human fumarase is fused to the yeast mitochondrial targeting sequence, more than 50% of the cells show nuclear labeling) [Singh 2006]; nucleus (Cos-1 cells transfected with fumarase constructs, human fumarase with either the native or cytochrome c oxidase subunit VIII mitochondrial targeting sequence is detected exclusively in mitochondria in more than 98% of the cells, while the remainder 1-2% of the cells shows varying amounts of nuclear labeling. When human fumarase is fused to the yeast mitochondrial targeting sequence, more than 50% of the cells show nuclear labeling) [Singh 2006]; cytosol [Pithukpakorn 2006]; mitochondrion [Pithukpakorn 2006, Raimundo 2008, Pereira De Padua 2014, Bulku 2018]; cytoplasm [Raimundo 2008]; cytosol (under normal conditions) [Yogev 2010]; mitochondrion (under normal conditions) [Yogev 2010]; nucleus (after both hydroxyurea or ionizing radiation treatments, is localized in the nucleus after DNA damage) [Yogev 2010]
Source tissue in Homo sapiens: uterine leiomyoma cell (biallelic inactivation of fumarate hydratase occurs in nonsyndromic uterine leiomyomas but is rare in other tumors) [Lehtonen 2004]; renal cell carcinoma cell (loss of fumarate hydratase might be a significant event in the pathogenesis of a subset of nonsyndromic uterine leiomyomas) [Gross 2004]; renal cell carcinoma cell (all missense mutations of fumarate hydratase associating with MCUL/hereditary leiomyomatosis and renal cell cancer show diminished fumarate hydratase enzymatic) [Alam 2005]; uterine leiomyoma cell (all missense mutations of fumarate hydratase associating with MCUL/hereditary leiomyomatosis and renal cell cancer show diminished fumarate hydratase enzymatic) [Alam 2005]; fibroblast cell line (cells from individuals with hereditary leiomyomatosis and renal cell cancer have lower fumarate hydratase enzyme activity than cells from normal controls) [Pithukpakorn 2006]; lymphoblastoid cell line (cells from individuals with hereditary leiomyomatosis and renal cell cancer have lower fumarate hydratase enzyme activity than cells from normal controls) [Pithukpakorn 2006]; fibroblast [Raimundo 2008]; blood [Ahvenainen 2008]; HCT-116 cell [Yogev 2010]; HEK-293 cell [Yogev 2010]; HeLa cell [Yogev 2010]
Variants in Homo sapiens: E319Q mutation, an inborn error of fumarase causes progressive psychomotor retardation, failure to thrive, microcephaly and abnormal posture with hypotonia contrasting with hypertonia of limbs [Estevez 2002]; hereditary leiomyomatosis and renal cell cancer is a hereditary cancer syndrome predisposing individuals to the development of aggressive kidney cancer. These individuals harbour a germline mutation of fumarate hydratase [Lehtonen 2007]; N330S (missense mutation detected in a patient with a bilateral renal cell cancer) [Lehtonen 2007]; K424R (the activity of the mutated protein is significantly reduced as compared to wild type) [Ylisaukko-oja 2006]; A117P (missense mutation) [Bayley 2008]; A239T (missense mutation) [Bayley 2008]; A274T (missense mutation) [Bayley 2008]; A308Y (the mutation is associated with fumarase deficiency) [Bayley 2008]; A385D (missense mutation) [Bayley 2008]; C333Y (missense mutation) [Bayley 2008]; D425V (the mutation is associated with fumarase deficiency) [Bayley 2008]; E355K (missense mutation) [Bayley 2008]; E362Q (the mutation is associated with fumarase deficiency) [Bayley 2008]; F312C (the mutation is associated with fumarase deficiency) [Bayley 2008]; G282V (missense mutation) [Bayley 2008]; G397R (missense mutation) [Bayley 2008]; H135R (missense mutation) [Bayley 2008]; H180R (missense mutation) [Bayley 2008]; H318L (the mutation is associated with fumarase deficiency) [Bayley 2008]; H402C (the mutation is associated with fumarase deficiency) [Bayley 2008]; I229T (missense mutation) [Bayley 2008]; K230R (missense mutation) [Bayley 2008]; K424R (missense mutation) [Bayley 2008]; K467R (missense mutation) [Bayley 2008]; L335P (missense mutation) [Bayley 2008]; L507P (missense mutation) [Bayley 2008]; M195T (missense mutation) [Bayley 2008]; M454I (missense mutation) [Bayley 2008]; N107T (missense mutation) [Bayley 2008]; N188S (missense mutation) [Bayley 2008]; N310Y (missense mutation) [Bayley 2008]; N340K (missense mutation) [Bayley 2008]; N362K (the mutation is associated with renal cell cancer) [Bayley 2008]; P174R (missense mutation) [Bayley 2008]; P192L (missense mutation) [Bayley 2008]; P369S (the mutation is associated with fumarase deficiency) [Bayley 2008]; Q142K (missense mutation) [Bayley 2008]; Q185R (missense mutation) [Bayley 2008]; Q376P (the mutation is associated with fumarase deficiency) [Bayley 2008]; Q439P (the mutation is associated with renal cell cancer) [Bayley 2008]; R101P (the mutation is associated with renal cell cancer) [Bayley 2008]
Variants in Homo sapiens: R101X (the mutation is associated with renal cell cancer) [Bayley 2008]; R160G (missense mutation) [Bayley 2008]; R190H (the mutation is associated with renal cell cancer) [Bayley 2008]; R233C (the mutation is associated with renal cell cancer) [Bayley 2008]; R233H (the mutation is associated with renal cell cancer) [Bayley 2008]; R233L (the mutation is associated with renal cell cancer) [Bayley 2008]; R343X (the mutation is associated with renal cell cancer) [Bayley 2008]; R51E (missense mutation) [Bayley 2008]; S158I (missense mutation) [Bayley 2008]; S187L (missense mutation) [Bayley 2008]; S365G (missense mutation) [Bayley 2008]; S365N (missense mutation) [Bayley 2008]; S41P (the mutation is associated with renal cell cancer) [Bayley 2008]; T330P (missense mutation) [Bayley 2008]; V322D (missense mutation) [Bayley 2008]; V394L (missense mutation) [Bayley 2008]; Y465C (missense mutation) [Bayley 2008]; E319Q (mutant with strongly reduced activity) [Lorenzato 2008]; I77V (the mutant enzyme shows increased activity) [Lorenzato 2008]; R190H (almost inactive mutant, the R190H missense mutation is the most frequent in hereditary leiomyomatosis and renal cell cancer patients) [Lorenzato 2008]; M368T (the mutation is associated with hereditarymultiplecutaneous leiomyoma) [Badeloe 2008]; S334R (the mutation is associated with hereditarymultiplecutaneous leiomyoma) [Badeloe 2008]; A308T (mutation associated with fumarate hydratase deficiency and hereditary leiomyomatosis and renal cell cancer. Enzyme shows severely diminished fumarase activity, and the variant is largely defective due to decreased turnover rate, while displaying Km values for L-malate similar to wild-type. The protein forms homodimers rather than homotetramers) [Bulku 2018]; H318Y (mutation associated with fumarate hydratase deficiency and hereditary leiomyomatosis and renal cell cancer. Enzyme shows severely diminished fumarase activity, and the variant is largely defective due to decreased turnover rate, while displaying Km values for L-malate similar to wild-type. The protein forms homodimers rather than homotetramers) [Bulku 2018]
Subunits in Homo sapiens: homotetramer (4 * 50000, SDS-PAGE) [Lorenzato 2008]; x * 53700, calculated from sequence [Pereira De Padua 2014]; mutants H318Y and A308T form irregularly shaped dimers instead of tetramers [Bulku 2018]; tetramer (4 * 53800, calculated from sequence and SDS-PAGE) [Bulku 2018]
Molecular weight in Homo sapiens: 48000 Da (mitochondrial fumarate hydratase is translated as an approximately 54000 Da precursor, which is processed upon mitochondrial transport by cleavage of the N-terminal targeting signal, resulting in a mature form of 48000 Da) [Raimundo 2008]; 54000 Da (mitochondrial fumarate hydratase is translated as an approximately 54000 Da precursor, which is processed upon mitochondrial transport by cleavage of the N-terminal targeting signal, resulting in a mature form of 48000 Da) [Raimundo 2008]; 50000 Da (4 * 50000, SDS-PAGE) [Lorenzato 2008]; 135000 Da (gel filtration, mutants H318Y and A308T) [Bulku 2018]; 210000 Da (gel filtration, wild-type) [Bulku 2018]
Crystal structure in Homo sapiens: to 2.1 A resolution, space group C222 [Pereira De Padua 2014]
Cloning in Homo sapiens: Cos-1 cells transfected with fumarase constructs, human fumarase with either the native or cytochrome c oxidase subunit VIII mitochondrial targeting sequence is detected exclusively in mitochondria in more than 98% of the cells, while the remainder 1-2% of the cells shows varying amounts of nuclear labeling. When human fumarase is fused to the yeast mitochondrial targeting sequence, more than 50% of the cells show nuclear labeling [Singh 2006]; expressed in HK-2 cells and in skin fibroblasts [Lorenzato 2008]; expressed in yeast FUM1 mutant strain [Yogev 2010]; expression in Escherichia coli [Pereira De Padua 2014]

References:
[Yumoto 1988] Yumoto, N.; Tokushige, M. Characterization of multiple fumarase proteins in Escherichia coli (1988), Biochem. Biophys. Res. Commun., 153, 1236-1243.
[Woods 1988] Woods, S.A.; Schwartzbach, S.D.; Guest, J.R. Two biochemically distinct classes of fumarase in Escherichia coli (1988), Biochim. Biophys. Acta, 954, 14-26.
[Weaver 1993] Weaver, T.M.; Levitt, D.G.; Banaszak, L.J. Purification and crystallization of fumarase C from Escherichia coli (1993), J. Mol. Biol., 231, 141-144.
[Ueda 1991] Ueda, Y.; Yumoto, N.; Tokushige, M.; Fukui, K.; Ohya-Nishiguchi, H. Purification and characterization of two types of fumarase from Escherichia coli (1991), J. Biochem., 109, 728-733.
[Flint 1992] Flint, D.H.; Emptage, M.H.; Guest, J.R. Fumarase a from Escherichia coli: purification and characterization as an iron-sulfur cluster containing enzyme (1992), Biochemistry, 31, 10331-10337.
[Flint 1994] Flint, D.H. Initial kinetic and mechanistic characterization of Escherichia coli fumarase A (1994), Arch. Biochem. Biophys., 311, 509-516.
[Tseng 2001] Tseng, C.P.; Yu, C.C.; Lin, H.H.; Chang, C.Y.; Kuo, J.T. Oxygen- and growth rate-dependent regulation of Escherichia coli fumarase (FumA, FumB, and FumC) activity (2001), J. Bacteriol., 183, 461-467.
[Rose 2004] Rose, I.A.; Weaver, T.M. The role of the allosteric B site in the fumarase reaction (2004), Proc. Natl. Acad. Sci. USA, 101, 3393-3397.
[Estevez 2002] Estevez, M.; Skarda, J.; Spencer, J.; Banaszak, L.; Weaver, T.M. X-ray crystallographic and kinetic correlation of a clinically observed human fumarase mutation (2002), Protein Sci., 11, 1552-1557.
[Weaver 2005] Weaver, T. Structure of free fumarase C from Escherichia coli (2005), Acta Crystallogr. Sect. D, 61, 1395-1401.
[Lehtonen 2004] Lehtonen, R.; Kiuru, M.; Vanharanta, S.; Sjoeberg, J.; Aaltonen, L.M.; Aittomaeki, K.; Arola, J.; Butzow, R.; Eng, C.; Husgafvel-Pursiainen, K.; Isola, J.; Jaervinen, H.; Koivisto, P.; Mecklin, J.P.; Peltomaeki, P.; Salovaara, R.; Wasenius, V.M.; Karhu, A.; Launonen, V.; Nupponen, N.N.; Aaltonen, L.A. Biallelic inactivation of fumarate hydratase (FH) occurs in nonsyndromic uterine leiomyomas but is rare in other tumors (2004), Am. J. Pathol., 164, 17-22.
[Hong 2004] Hong, S.H.; Lee, S.Y. Enhanced production of succinic acid by metabolically engineered Escherichia coli with amplified activities of malic enzyme and fumarase (2004), Biotechnol. Bioprocess Eng., 9, 252-255.
[Gross 2004] Gross, K.L.; Panhuysen, C.I.; Kleinman, M.S.; Goldhammer, H.; Jones, E.S.; Nassery, N.; Stewart, E.A.; Morton, C.C. Involvement of fumarate hydratase in nonsyndromic uterine leiomyomas: genetic linkage analysis and FISH studies (2004), Genes Chromosomes Cancer, 41, 183-190.
[Alam 2005] Alam, N.A.; Olpin, S.; Rowan, A.; Kelsell, D.; Leigh, I.M.; Tomlinson, I.P.; Weaver, T. Missense mutations in fumarate hydratase in multiple cutaneous and uterine leiomyomatosis and renal cell cancer (2005), J. Mol. Diagn., 7, 437-443.
[Remes 2004] Remes, A.M.; Filppula, S.A.; Rantala, H.; Leisti, J.; Ruokonen, A.; Sharma, S.; Juffer, A.H.; Hiltunen, J.K. A novel mutation of the fumarase gene in a family with autosomal recessive fumarase deficiency (2004), J. Mol. Med., 82, 550-554.
[Singh 2006] Singh, B.; Gupta, R.S. Mitochondrial import of human and yeast fumarase in live mammalian cells: retrograde translocation of the yeast enzyme is mainly caused by its poor targeting sequence (2006), Biochem. Biophys. Res. Commun., 346, 911-918.
[Lehtonen 2007] Lehtonen, H.J.; Blanco, I.; Piulats, J.M.; Herva, R.; Launonen, V.; Aaltonen, L.A. Conventional renal cancer in a patient with fumarate hydratase mutation (2007), Hum. Pathol., 38, 793-796.
[Ylisaukko-oja 2006] Ylisaukko-oja, S.K.; Kiuru, M.; Lehtonen, H.J.; Lehtonen, R.; Pukkala, E.; Arola, J.; Launonen, V.; Aaltonen, L.A. Analysis of fumarate hydratase mutations in a population-based series of early onset uterine leiomyosarcoma patients (2006), Int. J. Cancer, 119, 283-287.
[Carvajal-Carmona 2006] Carvajal-Carmona, L.G.; Alam, N.A.; Pollard, P.J.; Jones, A.M.; Barclay, E.; Wortham, N.; Pignatelli, M.; Freeman, A.; Pomplun, S.; Ellis, I.; Poulsom, R.; El-Bahrawy, M.A.; Berney, D.M.; Tomlinson, I.P. Adult leydig cell tumors of the testis caused by germline fumarate hydratase mutations (2006), J. Clin. Endocrinol. Metab., 91, 3071-3075.
[Pithukpakorn 2006] Pithukpakorn, M.; Wei, M.H.; Toure, O.; Steinbach, P.J.; Glenn, G.M.; Zbar, B.; Linehan, W.M.; Toro, J.R. Fumarate hydratase enzyme activity in lymphoblastoid cells and fibroblasts of individuals in families with hereditary leiomyomatosis and renal cell cancer (2006), J. Med. Genet., 43, 755-762.
[King 2006] King, A.; Selak, M.A.; Gottlieb, E. Succinate dehydrogenase and fumarate hydratase: linking mitochondrial dysfunction and cancer (2006), Oncogene, 25, 4675-4682.
[Raimundo 2008] Raimundo, N.; Ahtinen, J.; Fumic, K.; Baric, I.; Remes, A.M.; Renkonen, R.; Lapatto, R.; Suomalainen, A. Differential metabolic consequences of fumarate hydratase and respiratory chain defects (2008), Biochim. Biophys. Acta, 1782, 287-294.
[Bayley 2008] Bayley, J.; Launonen, V.; Tomlinson, I.P. The FH mutation database: an online database of fumarate hydratase mutations involved in the MCUL (HLRCC) tumor syndrome and congenital fumarase deficiency (2008), BMC Med. Genet., 9, 20.
[Ahvenainen 2008] Ahvenainen, T.; Lehtonen, H.J.; Lehtonen, R.; Vahteristo, P.; Aittomaeki, K.; Baynam, G.; Dommering, C.; Eng, C.; Gruber, S.B.; Groenberg, H.; Harvima, R.; Herva, R.; Hietala, M.; Kujala, M.; Kaeaeriaeinen, H.; Sunde, L.; Vierimaa, O.; Pollard, P.J.; Tomlinson, I.P.; Bjoerck, E.; Aaltonen, L.A.; Launonen, V. Mutation screening of fumarate hydratase by multiplex ligation-dependent probe amplification: detection of exonic deletion in a patient with leiomyomatosis and renal cell cancer (2008), Cancer genet. Cytogenet., 183, 83-88.
[Lorenzato 2008] Lorenzato, A.; Olivero, M.; Perro, M.; Briere, J.J.; Rustin, P.; Di Renzo, M.F. A cancer-predisposing "hot spot" mutation of the fumarase gene creates a dominant negative protein (2008), Int. J. Cancer, 122, 947-951.
[Badeloe 2008] Badeloe, S.; Bladergroen, R.S.; Jonkman, M.F.; Burrows, N.P.; Steijlen, P.M.; Poblete-Gutierrez, P.; van Steensel, M.A.; van Geel, M.; Frank, J. Hereditary multiple cutaneous leiomyoma resulting from novel mutations in the fumarate hydratase gene (2008), J. Dermatol. Sci., 51, 139-143.
[Yogev 2010] Yogev, O.; Yogev, O.; Singer, E.; Shaulian, E.; Goldberg, M.; Fox, T.D.; Pines, O. Fumarase: a mitochondrial metabolic enzyme and a cytosolic/nuclear component of the DNA damage response (2010), PLoS Biol., 8, e1000328.
[Adam 2013] Adam, J.; Yang, M.; Bauerschmidt, C.; Kitagawa, M.; OFlaherty, L.; Maheswaran, P.; Oezkan, G.; Sahgal, N.; Baban, D.; Kato, K.; Saito, K.; Iino, K.; Igarashi, K.; Stratford, M.; Pugh, C.; Tennant, D.A.; Ludwig, C.; Davies, B.; Ratcliffe, P.J.; El-Bahrawy, M.; Ashrafian, H.; Soga, T.; Pollard, P.J. A role for cytosolic fumarate hydratase in urea cycle metabolism and renal neoplasia (2013), Cell Rep., 3, 1440-1448.
[van Vugt-Lussenburg 2013] van Vugt-Lussenburg, B.M.; van der Weel, L.; Hagen, W.R.; Hagedoorn, P.L. Biochemical similarities and differences between the catalytic [4Fe-4S] cluster containing fumarases FumA and FumB from Escherichia coli (2013), PLoS ONE, 8, e55549.
[Pereira De Padua 2014] Pereira De Padua, R.; Nonato, M. Cloning, expression, purification, crystallization and preliminary X-ray diffraction analysis of recombinant human fumarase (2014), Acta Crystallogr. Sect. F, 70, 120-122 .
[Bulku 2018] Bulku, A.; Weaver, T.M.; Berkmen, M.B. Biochemical characterization of two clinically-relevant human fumarase variants defective for oligomerization (2018), Open Biochem. J., 12, 1-15 .
[Kronen 2015b] Kronen, M.; Berg, I.A. Mesaconase/Fumarase FumD in Escherichia coli O157 H7 and promiscuity of Escherichia coli class I fumarases FumA and FumB (2015), PLoS ONE, 10, e0145098 .